MNXR104750: Taurochenodeoxycholate exchange

Reaction: Taurochenodeoxycholate [side 1] = Taurochenodeoxycholate [side 2]
Mass and charge balanced. Transport between compartments.
Compounds:
- Taurochenodeoxycholate (MNXM731820; biggM:tdchola), C26H45NO6S, charge 0, SMILES C[C@H](CCC(=O)NCCS(=O)(=O)O)C1CCC2C3C(CC[C@@]21C)[C@@]1(C)CC[C@@H](O)CC1C[C@H]3O

The same reaction in each source database:
- BiGG EX_tdchola_e (Taurochenodeoxycholate exchange): Taurochenodeoxycholate [model boundary] = Taurochenodeoxycholate [extracellular]
- BiGG SK_tdchola_c (Sink for Taurochenodeoxycholate): Taurochenodeoxycholate [model boundary] = Taurochenodeoxycholate [cytosol]
- BiGG TDCHOLAte (Bile acid intracellular transport): Taurochenodeoxycholate [cytosol] = Taurochenodeoxycholate [extracellular]
- BiGG TDCHOLAtx (Bile acid intracellular transport): Taurochenodeoxycholate [cytosol] = Taurochenodeoxycholate [peroxisome]
